Kinetic measurements of one enzymatic reaction
Cucurbita moschata: glycerol-3-phosphate O-acyltransferase (EC 2.3.1.15).
  - forward direction; rate law Michaelis-Menten; recombinant; pH 8; concentration(Hexadecanoyl-[acp]) 0 to 1e-05 M, Km(Hexadecanoyl-[acp]) 3.42e-06 M, concentration(sn-Glycerol 3-phosphate) 0.02 M, Vmax 3.55e-06 mol s^-1 g^-1
  - forward direction; rate law Michaelis-Menten; recombinant; pH 8; Km(sn-Glycerol 3-phosphate) 0.0001426 M, concentration(sn-Glycerol 3-phosphate) 0 to 0.02 M, concentration(Hexadecanoyl-[acp]) 1e-05 M, Vmax 3.55e-06 mol s^-1 g^-1

Reaction: sn-Glycerol 3-phosphate + Hexadecanoyl-[acp] <-> Holo-[acyl-carrier protein] + 1-Palmitoylglycerol 3-phosphate (SABIO-RK)